Mitochondrial disulfide relay system

Organism: Plasmodium falciparum 3D7
Source: Malaria Parasite Metabolic Pathways (MPMP)

Category: Physiology > Mitochondrial functions

Roles in the map and the genes that fill them:
- Cyt c: PF3D7_1404100 (cytochrome c, putative)
- Cyt c oxidase (EC 1.9.3.1): PF3D7_0927800 (COX5B cytochrome c oxidase subunit 5B, putative); PF3D7_0928000 (COX6b cytochrome c oxidase subunit 6B, putative); PF3D7_1361700 (cytochrome c oxidase subunit 2a, putative); PF3D7_1430900 (cytochrome c oxidase subunit 2b, putative); mal_mito_2 (COX 1 cytochrome c oxidase subunit I)
- FAD-linked sulfhydryl oxidase ERV1 (EC 1.8.3.2): PF3D7_0110200 (FAD-linked sulfhydryl oxidase ERV1, putative)
- Grx (EC 1.11.1.15): PF3D7_0304500 (1-cys-glutaredoxin-like protein-1)
- Grx (EC 1.8.4.2): PF3D7_0606900 (glutaredoxin-like protein)
- Hot13: PF3D7_0930400 (zinc finger protein, putative)
- Mia40: PF3D7_1441100 (conserved Plasmodium protein, unknown function)
- Trx: PF3D7_1457200 (thioredoxin 1)
